Text mining of the figure suggests these Homo sapiens genes: MAZ, FOXF2, TIMP3, NCOR1, HDAC3, FOXQ1, VEGFC, FOXC2, WNT5A, SFRP1, IRF2BPL, EGFR, TF, CTNNB1

Caption: MAZ induced-FOXF2 activation negatively regulates the mesenchymal markers and EMT-TFs in BLBC to inhibit EMT. FOXF2 inhibits the EMT properties mediated by FOXC2 and FOXQ1 that are thought to be tumor suppressors through directly binding to the FOXC2 promoter or recruiting NCOR1 and HDAC3 for co-expression, respectively. VEGF-C/VEGFR3 pathway involved in angiogenesis can also be inhibited by the expression of FOXF2. FOXF2 represses CDK2-RB-E2F, Wnt/β-catenin and EGFR pathway to inhibit excessive cell proliferation. Moreover, FOXF2 regulates ECM homeostasis by transcriptional activation of TIMP3, the inhibitor of MMP.
Paper: The regulatory roles and mechanisms of the transcription factor FOXF2 in human diseases. Qiong Wu, et al. PeerJ. 2021;9:e10845. PMC7934645, F2
Pathway figure: Regulatory roles and mechanisms of the transcription factor FOXF2 in human diseases
